MNXR143653: sn-glycerol 3-phosphate:ubiquinone oxidoreductase

Reaction: sn-glycerol 3-phosphate (MNXM66) + a ubiquinone (MNXM731777) = dihydroxyacetone phosphate (MNXM77) + Ubiquinol (MNXM90307)
Not balanced or not checked.
Compounds:
- sn-glycerol 3-phosphate (MNXM66; chebi:57597), C3H7O6P, charge -2, SMILES O=P([O-])([O-])OC[C@H](O)CO
- a ubiquinone (MNXM731777; chebi:16389), C14H18O4, charge 0, SMILES COC1=C(OC)C(=O)C(CC=C(C)C)=C(C)C1=O
- dihydroxyacetone phosphate (MNXM77; chebi:57642), C3H5O6P, charge -2, SMILES O=C(CO)COP(=O)([O-])[O-]
- Ubiquinol (MNXM90307; keggC:C00390), C19H28O4, charge 0, SMILES COC1=C(OC)C(O)=C(C/C=C(\C)CCC=C(C)C)C(C)=C1O
EC numbers: 1.1.5.3 (glycerol-3-phosphate dehydrogenase)

The same reaction in each source database:
- KEGG R08657 (sn-glycerol 3-phosphate:ubiquinone oxidoreductase): sn-Glycerol 3-phosphate + Ubiquinone <=> Glycerone phosphate + Ubiquinol
